ONO-4057
Type: synthetic organic

Targets:
- BLT1 receptor [LTB4R] (antagonist; pKi 8.4; human; PMID 1332129)
- BLT1 receptor [LTB4R] (antagonist; pIC50 5.5-6.2; human; PMID 1332129)